ATP6V1G2 (Homo sapiens): relations recorded in Recon X
These relations were computed from reaction records, so a cited paper may support only one of the underlying steps.

ATP6V1G2 catalyses a step that follows the step catalysed by ABTB2 [PMID 1657986, 10224039, 12054464, 12628346]; AQP8 [PMID 10224039, 12628346, 15749715]; CA1 [PMID 120192, 234739, 1554744, 2169869, 3080418, 4994926 and 21 more]; CA12 [PMID 7574487, 10224039, 11101628, 11172051, 11676494, 12628346 and 1 more]; CA13 [PMID 120192, 234739, 1554744, 2169869, 3080418, 4994926 and 21 more]; CA2 [PMID 120192, 234739, 1554744, 2169869, 3080418, 4994926 and 21 more]; CA3 [PMID 120192, 234739, 1554744, 2169869, 3080418, 4994926 and 21 more]; CA4 [PMID 7574487, 10224039, 11101628, 11172051, 11676494, 12628346 and 1 more]; CA7 [PMID 120192, 234739, 1554744, 2169869, 3080418, 4994926 and 21 more]; CA9 [PMID 7574487, 10224039, 11101628, 11172051, 11676494, 12628346 and 1 more]; CAT [PMID 1657986, 10224039, 12054464, 12628346]; ITPA [PMID 10224039, 10727395, 12628346]; NME1 [PMID 10224039, 12628346]; NME1-NME2 [PMID 10224039, 12628346]; NME2 [PMID 10224039, 12628346]; NME3 [PMID 10224039, 12628346]; NME4 [PMID 10224039, 12628346]; NME5 [PMID 10224039, 12628346]; NME6 [PMID 10224039, 12628346]; NME7 [PMID 10224039, 12628346]; NUDT2 [PMID 7767787, 9479504, 10224039, 12628346]; PKLR [PMID 1896471, 2040271, 3126495, 10224039, 11960989, 12628346 and 5 more]; PKM [PMID 1896471, 2040271, 3126495, 10224039, 11960989, 12628346 and 5 more]; SGPL1 [PMID 1459, 8132483, 10224039, 12628346, 14598172, 18406340]; SLC25A19 [PMID 10224039, 11226231, 12628346].
ATP6V1G2 catalyses a step that follows the step catalysed by SLC25A4 [PMID 2648994, 5840415, 5857365, 9587671, 10224039, 11809823 and 4 more]; SLC5A1 [PMID 2490366, 8063771, 10224039, 11024018, 11034615, 12628346 and 1 more]; TMEM54 [PMID 10224039, 12628346].
ATP6V1G2 catalyses a step that precedes the step catalysed by AK1 [PMID 40615, 10224039, 11912132, 12628346, 17662945]; AK5 [PMID 9434148, 10224039, 12628346]; AK7 [PMID 10224039, 12628346]; GUK1 [PMID 177353, 211390, 6248551, 8663313, 10224039, 12628346 and 1 more]; MTAP [PMID 2543672, 3091600, 6785752, 10224039, 12628346, 16000004 and 2 more]; NME1 [PMID 10224039, 12628346]; NME1-NME2 [PMID 10224039, 12628346]; NME2 [PMID 10224039, 12628346]; NME3 [PMID 10224039, 12628346]; NME4 [PMID 10224039, 12628346]; NME5 [PMID 10224039, 12628346]; NME6 [PMID 10224039, 12628346]; NME7 [PMID 10224039, 12628346]; PKLR [PMID 1896471, 2040271, 3126495, 10224039, 11960989, 12628346 and 5 more]; PKM [PMID 1896471, 2040271, 3126495, 10224039, 11960989, 12628346 and 5 more]; PYGB [PMID 2667896, 3346228, 10224039, 10949035, 12628346, 17662945]; PYGL [PMID 2667896, 3346228, 10224039, 10949035, 12628346, 17662945]; PYGM [PMID 2667896, 3346228, 10224039, 10949035, 12628346, 17662945]; RRM1 [PMID 10224039, 12628346, 14729598]; RRM2 [PMID 10224039, 12628346, 14729598]; SGPL1 [PMID 1459, 8132483, 10224039, 12628346, 14598172, 18406340]; SLC25A4 [PMID 2648994, 5840415, 5857365, 9587671, 10224039, 11809823 and 4 more]; TMEM54 [PMID 10224039, 12628346].
ATP6V1G2 controls consumption of ATP(4-) [PMID 10224039, 12628346, 17662945]; water [PMID 10224039, 12628346, 17662945].
ATP6V1G2 controls production of ADP [PMID 10224039, 12628346]; hydrogenphosphate [PMID 10224039, 12628346, 17662945]; proton [PMID 10224039, 12628346].
ATP6V1G2 is in a complex with ATP6V1A; ATP6V1B1; ATP6V1B2; ATP6V1C1; ATP6V1C2; ATP6V1D; ATP6V1E1; ATP6V1E2; ATP6V1F; ATP6V1H.